PNP (purine nucleoside phosphorylase)
Signalling relations curated in SPIKE. Organism: Homo sapiens.

- Interacts with: TP53 (IP) [PMID 16169070, 16713569]; TRAF6 (Y2H) [PMID 17145710]; EPB41 (Y2H) [PMID 17145710]; APLP1 (IP) [PMID 16169070]; LRIF1 (Y2H) [PMID 16169070]; KPNA5 (IP) [PMID 16713569]; HLA-B (Y2H) [PMID 17145710]; MCC (Y2H) [PMID 17145710]; CCDC90B (Y2H) [PMID 16169070]; KPNA6 (IP) [PMID 16713569]; RIF1 (Y2H) [PMID 17145710]; ZHX1 (IP) [PMID 16169070, 16713569]; IKBKE (Y2H) [PMID 17145710]